# Chikusetsusaponin V
KEGG compound C17543
Also called: Ginsenoside Ro

[Properties]
* Formula: C48H76O19
* Exact mass: 956.4981
* Mol weight: 957.10

[Classification]
* Phytochemical compounds > Terpenoids > Triterpenoids (C30) > Oleananes
* Glycosides > O-glycosides > Saponins > Triterpenoid

[Cross-references]
* CAS: 34367-04-9
* PubChem: 96023888
* KNApSAcK: C00029947
* NIKKAJI: J38.868H
